Relations of Homo sapiens VAMP3 in Comparative Toxicogenomics Database, through Pathway Commons
Pathway Commons computed the links between genes from records about chemicals. Many just mean that two genes share a chemical or a treatment in the cited papers.

VAMP3 is affected by 4,4'-sulfonyldiphenol [PMID 31601247]; Arsenic [PMID 25304211]; Bisphenol B [PMID 34186270]; CGP 52608 [PMID 28238834]; N(alpha)-methyl-L-tryptophan [PMID 31054353]; Resveratrol [PMID 23557933]; aflatoxin B1 [PMID 27153756]; all-trans-retinoic acid [PMID 33167477]; benzo[a]pyrene diol epoxide I [PMID 20018196]; bisphenol A [PMID 31601247, 37567409]; bisphenol F [PMID 34186270]; caffeine [PMID 35688186]; coumarin [PMID 35688186]; crocidolite asbestos [PMID 29523930]; formaldehyde [PMID 23649840]; ivermectin [PMID 32959892]; sarin [PMID 19522546]; temozolomide [PMID 31758290]; titanium dioxide [PMID 30910687]; valproic acid [PMID 25979313]; zoledronic acid [PMID 20977926].
VAMP3 is in a complex with RORA.